A compound

[Properties]
Formula: C16H23NO2
Exact mass: 261.1729
Mol weight: 261.36

[Pathways]
Local analgesics (map07015)

The compound described above: Piperocaine
KEGG compound C14173
Also called: Metycaine

[Cross-references]
CAS: 136-82-3
PubChem: 7846985
ChEBI: 34925
NIKKAJI: J290.025D
